Fe-Mo cofactor biosynthesis in Herbaspirillum seropedicae

Class: Cofactor biosynthesis

Member: FeMo cofactor biosynthesis protein NifB, gene nifB, UniProt P27714, EC 4.-.-.-
  Cofactors: [4Fe-4S] cluster
  Function: Involved in the biosynthesis of the iron-molybdenum cofactor (FeMo-co or M-cluster) found in the dinitrogenase enzyme of the nitrogenase complex in nitrogen-fixing microorganisms. NifB catalyzes the crucial step of radical SAM-dependent carbide insertion that occurs concomitant with the insertion of a 9th sulfur and the rearrangement/coupling of two [4Fe-4S] clusters into a [8Fe-9S-C] cluster, the precursor to the M-cluster.
  Evidence for the pathway: by similarity
Member: Nitrogenase iron-molybdenum cofactor biosynthesis protein NifN, gene nifN, UniProt O87627
  Function: This protein may play a role in the biosynthesis of the prosthetic group of nitrogenase (FeMo cofactor).
